hs3st1l2 (ZFIN:ZDB-GENE-070202-3)
Organism: Danio rerio
Type: Gene Ontology causal activity model

Annotated activities:
- hs3st1l2 acts causally upstream of or within cilium assembly [mutant phenotype: PMID 23946439]
Other statements:
- hs3st1l2 has no recorded location [no data found: GO_REF:0000015]